Pathway figure: Glucose in physiological and pathological heart formation
Paper: The role of glucose in physiological and pathological heart formation. Haruko Nakano, et al. Dev Biol. ;475:222-233. PMC8107118, F4
Candidate Mus musculus genes, from OCR of the figure and alias matching: Pax3, da, Hif1a

Caption: Maternal glycemia-induced embryopathyFetal hyperglycemia alters gene regulatory networks and changes cellular responses such as endocardial epithelial-to-mesenchymal transition that is critical for vascular remodeling, as well as cellular interaction of cardiac progenitor cells from CNCCs (cardiac neural crest cells) in early cardiogenesis. In late cardiogenesis, altered glucose metabolism pathways such as PPP (pentose phosphate pathway) can cause asymmetric cardiac hypertrophy. DA, dorsal aorta; IFT, inflow tract; IVS, interventricular septum; L-R, left-right; LV, left ventricle; OFT, outflow tract; PAA, pharyngeal arch artery; RV, right ventricle.
